MGAT2: pathway-derived functional interactions
Reactome functional interaction network. Organism: Homo sapiens.

MGAT2 is functionally linked, without direction, to [same reaction] MAN2A1, MGAT1.